COX-2 induces lytic reactivation of EBV through PGE2 by modulating the EP receptor signalling Pathway
COX-2 induces lytic reactivation of EBV through PGE2 by modulating the EP receptor signalling Pathway. Jaya Gandhi, et al. Virology. ;484:1-14. PMC4567511, F8

The upregulation of COX-2 is associated with EBV lytic cycle reactivation. Inhibition of COX-2 with specific inhibitor NS-398 blocks lytic reactivation. The up regulation of COX-2 enzyme results in increased production of the effector molecule PGE2 which has autocrine and paracrine action facilitated through EP1, EP2, EP3 and EP4 receptors. The EP1 and EP4 receptors are also upregulated in response to LPS induction and their inhibition directly reduces EBV lytic reactivation suggesting their possible involvement in transition from the latent to lytic cycle in response to inflammatory signals. Also, PGE2 released from inflamed EBV negative epithelial cell can act via a paracrine mode of action and lead to EBV lytic reactivation from latently infected cell.
